Organism: Arabidopsis thaliana
Source: PlantGSEA

Genes (22):
ACD6, ACS11, ANK, AT1G60110, AT1G67105, AT3G28899, AT3G29639, AT3G47030, AT3G60960, AT5G24240, AT5G38005, AT5G52070, BGLU28, F3H, FLOT1, FMO GS-OX2, JAL23, LHY, MRU1, QQS, SDC, SUC5

Upregulated AGI code genes with casiRNA loci in rdr2-1. (Table S4 PubmedID:18805399)

Gene list: KURIHARA_CASIRNA-LOCI_RDR2-1_UP
RNA-directed DNA methylation (RdDM) is a process in which 24 nucleotide (nt) small interfering RNAs (siRNAs) guide de novo cytosine methylation in the homologous genomic DNA region. Of several factors involving 24 nt siRNA accumulation, RNA-dependent RNA polymerase 2 (RDR2) is a key component, because accumulation of 24 nt siRNA disappears in the Arabidopsis rdr2 mutant. Here, we compared expression profiles among wild-type, rdr2-1 and ddc (drm1drm2cmt3), DNA methyltransferase triple mutant, using a whole genome tiling array to identify the candiDate genes directly downregulated by RdDM-related 24 nt siRNAs. Of the transcripts upregulated in the mutants, we searched for those whose coding regions or flanking regions have siRNA-generating loci. We found upregulated expression of 18 transcripts with AGI codes and 19 predicted transcriptional units (TUs) with siRNA loci in both rdr2-1 and ddc. Our study provided important information for understanding the relationship between RdDM and the identified candiDate genes
Authors: Liming Lai and Xijin Ge
Collection: Literature
